phosphoribosylamine-glycine ligase (Phosphoribosylamine--glycine ligase, purD, UniProt P15640)

Organism: Escherichia coli K-12
EC: 6.3.4.13

Reactions catalysed:
5-Phosphoribosylamine + Glycine + Adenosine triphosphate => N1-(5-phospho-β-D-ribosyl)glycinamide + Phosphate + Adenosine diphosphate + Hydrogen Ion

Function:
Involved in ATP binding. ATP + 5-phospho-D-ribosylamine + glycine = ADP + phosphate + N(1)-(5-phospho-D-ribosyl)glycinamide.